Regulon: PFL_0254 regulon
Species: Pseudomonas syringae pv. tomato str. DC3000
Database: RegPrecise 3
Biological process: Sugar utilization
Regulator family: LacI
Regulator locus tag: PSPTO0347
Regulog: PFL_0254 - Pseudomonadaceae
Regulator type: Transcription factor
Regulation mode: repressor
Size: 1 genes in 1 operons
Method: comparative genomics reconstruction; positions are relative to the first gene's start codon

Regulated operons:
Operon PFL_0254
  Site: CGTTGTTAGCGCTAACATCG at -106 (score 6.9)
  PFL_0254 (PSPTO0347): Transcriptional regulator, LacI family
